BAFF signalling
Organism: Mus musculus
Source: CellChatDB v2

Ligand -> receptor pairs (+ joins subunits):
1. Tnfsf13b -> Tnfrsf17 (secreted signaling; KEGG: mmu04060)
2. Tnfsf13b -> Tnfrsf13b (secreted signaling; KEGG: mmu04060)
3. Tnfsf13b -> Tnfrsf13c (secreted signaling; KEGG: mmu04060)

Ligand-side genes: Tnfsf13b (Tumor necrosis factor ligand superfamily member 13B)
Receptor genes: Tnfrsf13b (Tumor necrosis factor receptor superfamily member 13B); Tnfrsf13c (Tumor necrosis factor receptor superfamily member 13C); Tnfrsf17 (Tumor necrosis factor receptor superfamily member 17)